PEX11B (peroxisomal biogenesis factor 11 beta)
Signalling relations curated in SPIKE. Organism: Homo sapiens.

Interacts with: PEX19 (IP) [PMID 12096124, 16189514]